One subsystem of iAM_Pk459, a genome-scale metabolic model of Plasmodium knowlesi strain H: 2 reactions and 2 genes.
The model file names no subsystems; reactions are grouped by the subsystem or pathway that their identifiers have in BiGG, VMH, KEGG or MetaCyc, so a group may be only a fragment of its pathway.

1. Thiamin phosphatase, EC 3.1.3.2
   H2O + Thiamin monophosphate -> Phosphate + Thiamin  (cytosol)
   Genes: PKNH_1424000

2. Thiamine diphosphokinase, EC 2.7.6.2
   ATP + Thiamin -> AMP + H+ + Thiamine diphosphate  (cytosol)
   Genes: PKNH_0722300

Genes: PKNH_1424000, PKNH_0722300

Subsystem: Thiamine metabolism